Organism: Drosophila melanogaster

Components:
pcm (UniProt E1JJR3)
me31B (ATP-dependent RNA helicase me31b, UniProt P23128)
DCP2 (UniProt Q5U127)
Ge-1 (Enhancer of mRNA-decapping protein 4 homolog, UniProt Q9VKK1)
Edc3 (Enhancer of mRNA-decapping protein 3, UniProt Q9VVI2)
DCP1 (UniProt Q9W1H5), 3 copies

EC: 3.1.13, 3.6.1.62, 3.6.4.13
Rhea reactions: RHEA:67484, RHEA:13065
PDB structures: 2LYD, 2WX4
Evidence: biological system reconstruction evidence based on inference from background scientific knowledge used in manual assertion (ECO:0005547)
References: PMID 19285948, PMID 19966221, PMID 23142987

Complex: RNA decapping and exonuclease complex
Complex Portal accession: CPX-26611

Removes the 7-methyl guanine cap structure from mRNA molecules, yielding a 5'-phosphorylated mRNA fragment and 7m-GDP. Necessary for the degradation of mRNAs, both in normal mRNA turnover and in nonsense-mediated mRNA decay. The activity of this complex is tightly regulated to prevent premature degradation of the transcript.

Gene Ontology: deadenylation-dependent decapping of nuclear-transcribed mRNA (GO:0000290); nuclear-transcribed mRNA catabolic process, deadenylation-dependent decay (GO:0000288); 5'-(N(7)-methylguanosine 5'-triphospho)-[mRNA] hydrolase activity (GO:0140933); 5'-3' RNA exonuclease activity (GO:0004534)